A compound

Properties:
- Formula: C45H82NO8P
- Exact mass: 795.5778
- Mol weight: 796.11

Pathways:
- Ferroptosis (map04216)

Classification:
- Lipids > GP  Glycerophospholipids > GP02 Glycerophosphoethanolamines > GP0201 Diacylglycerophosphoethanolamines

Name of this compound: 1-Octadecanoyl-2-(7Z,10Z,13Z,16Z-docosatetraenoyl)-sn-glycero-3-phosphoethanolamine
KEGG compound C21481

Cross-references:
- PubChem: 329970433
- LIPIDMAPS: LMGP02011200
